A KEGG ortholog group

[Pathways]
- Nonribosomal peptide structures (map01054)

[Functional classification]
- KEGG Orthology (KO) > Brite Hierarchies > Protein families: metabolism > Polyketide biosynthesis proteins
- Polyketide biosynthesis proteins > Nonribosomal peptide tailoring proteins > Others

The ortholog described above: microcystin synthetase protein McyJ
KEGG ortholog K16134
Symbol: mcyJ

[References]
- Tillett D et al. Structural organization of microcystin biosynthesis in Microcystis aeruginosa PCC7806: an integrated peptide-polyketide synthetase system. Chem Biol 7:753-64 (2000) doi:10.1016/S1074-5521(00)00021-1
